MNXR147335: beta-D-glucuronoside glucuronosohydrolase

Reaction: a beta-D-glucuronoside + H2O = D-glucuronate + Alcohol
Not balanced or not checked.
Compounds:
- a beta-D-glucuronoside (MNXM10548; chebi:83411), C6H8O7*, charge -1, SMILES [*]O[C@@H]1O[C@H](C(=O)[O-])[C@@H](O)[C@H](O)[C@H]1O
- H2O (WATER; mnx:WATER), H2O, charge 0, SMILES [H]O[H]
- D-glucuronate (MNXM1105765; chebi:58720), C6H9O7, charge -1, SMILES O=C([O-])[C@H]1OC(O)[C@H](O)[C@@H](O)[C@@H]1O
- Alcohol (MNXM730842; keggC:C00069), H4O*, charge 0, SMILES [H]O[*]([H])([H])[H]
EC numbers: 3.2.1.31 (beta-glucuronidase)

The same reaction in each source database:
- KEGG R01478 (beta-D-glucuronoside glucuronosohydrolase): H2O + beta-D-Glucuronoside <=> D-Glucuronate + Alcohol
